Pathway figure: GCN5L1/BLOS1 links acetylation, organelle remodeling and metabolism
Paper: GCN5L1/BLOS1 links acetylation, organelle remodeling and metabolism. Iain Scott, et al. Trends Cell Biol. ;28(5):346-355. PMC5912981, F1
Text mining of the figure suggests these Homo sapiens genes: TFEB, FBXO15, TDH

Caption: A. In mouse embryonic fibroblasts (MEFs) and transformed cell lines, the genetic depletion of GCN5L1 reduced mitochondrial protein acetylation in parallel with induction of mitochondrial biogenesis (PGC-1α) and lysosomal biogenesis (TFEB) regulatory programs. This effect is postulated to result from retrograde signaling from the michondria to nucleus, although the signaling pathway have not been defined. B. The role of mitochondrial signaling from the disruption of GCN5L1 levels was further expanded upon in the regulation of transcriptional regulation of gluconeogenesis. Here, in primary hepatocytes, the genetic depletion of GCN5L1 increased mitochondrial ROS-driven ERK signaling which promoted FoxO1 degradation and the subsequent downregulation in hepatic gluconeogenesis. C. Physiologic studies showed that during heart development or in response to high fat feedings cardiac GCN5L1 levels were increased and this was linked to increased fatty acid oxidation enzyme acetylation and activity. D. On the outer mitochondrial membrane (OMM) in embryonic stem cells (ESCs) GCN5L1 functions in concert with the acetyl-CoA generating enzyme L-threonine dehydrogenase (TDH) to acetylate a kinesin binding protein (KBP). This modification in turn promoted the proteasomal degradation of KBP via the ubiquitin ligase Fbxo15. In the absence of GCN5L1 the levels of KBP are maintained which drove mitochondrial biogenesis.
